Organism: Mus musculus (Mouse)

Member: DnaJ homolog subfamily C member 24, gene Dnajc24, UniProt Q91ZF0
  Location: Cytoplasm, cytoskeleton
  Function: The iron-bound form is redox-active and can function as electron carrier (By similarity). Stimulates the ATPase activity of several Hsp70-type chaperones. This ability is enhanced by iron-binding. Plays a role in the diphthamide biosynthesis, a post-translational modification of histidine which occurs in translation elongation factor 2 (EEF2).
Member: 2-(3-amino-3-carboxypropyl)histidine synthase subunit 1, gene Dph1, UniProt Q5NCQ5, EC 2.5.1.108
  L-histidyl-[translation elongation factor 2] + S-adenosyl-L-methionine = 2-[(3S)-amino-3-carboxypropyl]-L-histidyl-[translation elongation factor 2] + S-methyl-5'-thioadenosine + H(+) [RHEA:36783] PMID:15485916
  Cofactors: [4Fe-4S] cluster
  Location: Nucleus. Cytoplasm
  Function: Catalyzes the first step of diphthamide biosynthesis, a post-translational modification of histidine which occurs in elongation factor 2 (PubMed:15485916, PubMed:24895408). DPH1 and DPH2 transfer a 3-amino-3-carboxypropyl (ACP) group from S-adenosyl-L-methionine (SAM) to a histidine residue, the reaction is assisted by a reduction system comprising DPH3 and a NADH-dependent reductase (By similarity). Acts as a tumor suppressor (PubMed:14744934, PubMed:15661533, PubMed:24895408).
Member: 2-(3-amino-3-carboxypropyl)histidine synthase subunit 2, gene Dph2, UniProt Q9CR25
  Cofactors: [4Fe-4S] cluster
  Function: Required for the first step of diphthamide biosynthesis, a post-translational modification of histidine which occurs in elongation factor 2 (PubMed:15485916). DPH1 and DPH2 transfer a 3-amino-3-carboxypropyl (ACP) group from S-adenosyl-L-methionine (SAM) to a histidine residue, the reaction is assisted by a reduction system comprising DPH3 and a NADH-dependent reductase (By similarity). Facilitates the reduction of the catalytic iron-sulfur cluster found in the DPH1 subunit (By similarity).
  Evidence for the pathway: curator inference
Member: Diphthamide biosynthesis protein 3, gene Dph3, UniProt Q8K0W9
  [3Fe-4S](1+)-[protein] + Fe(2+)-[Dph3] = [3Fe-4S](0)-[protein] + Fe(3+)-[Dph3] [RHEA:71235]
  2 [3Fe-4S](0)-[protein] + 2 Fe(2+)-[Dph3] + NADH = 2 [4Fe-4S](1+)-[protein] + 2 [Dph3] + NAD(+) + H(+) [RHEA:71239]
  Cofactors: Fe(2+)
  Location: Cytoplasm. Nucleus
  Evidence for the pathway: curator inference
Member: Diphthine methyl ester synthase, gene Dph5, UniProt Q9CWQ0, EC 2.1.1.314
  2-[(3S)-amino-3-carboxypropyl]-L-histidyl-[translation elongation factor 2] + 4 S-adenosyl-L-methionine = diphthine methyl ester-[translation elongation factor 2] + 4 S-adenosyl-L-homocysteine + 3 H(+) [RHEA:42652]
  Function: S-adenosyl-L-methionine-dependent methyltransferase that catalyzes four methylations of the modified target histidine residue in translation elongation factor 2 (EF-2), to form an intermediate called diphthine methyl ester. The four successive methylation reactions represent the second step of diphthamide biosynthesis.
Member: Diphthine--ammonia ligase, gene Dph6, UniProt Q9CQ28, EC 6.3.1.14
  diphthine-[translation elongation factor 2] + NH4(+) + ATP = diphthamide-[translation elongation factor 2] + AMP + diphosphate + H(+) [RHEA:19753]
  Function: Amidase that catalyzes the last step of diphthamide biosynthesis using ammonium and ATP. Diphthamide biosynthesis consists in the conversion of an L-histidine residue in the translation elongation factor 2 (EEF2) to diphthamide (By similarity).
Member: Diphthine methyltransferase, gene Dph7, UniProt Q9CYU6, EC 3.1.1.97
  diphthine methyl ester-[translation elongation factor 2] + H2O = diphthine-[translation elongation factor 2] + methanol + H(+) [RHEA:42656]
  Function: Catalyzes the demethylation of diphthine methyl ester to form diphthine, an intermediate diphthamide biosynthesis, a post-translational modification of histidine which occurs in translation elongation factor 2 (EEF2).

Pathway: peptidyl-diphthamide biosynthesis (protein modification) in Mus musculus (Mouse).
